Pathway figure: CAMP signaling in mammalian cells vs. trypanosomatids highlighting the differences between both systems
Paper: Outlining the structure of cAMP compartments in Trypanosoma cruzi. Noelia Lander, et al. Trends Parasitol. 2025 Aug;41(8). PMC12981958, F1

Caption: Left panel: In mammalian cells, ligand (orange sphere) binding activates GPCR, which activates the G proteins by promoting GDP/GTP exchange in the Gα subunit, triggering its detachment from Gβ/Gγ subunits to activate type III AC containing 12 transmembrane domains. AC catalyzes the synthesis of cAMP from ATP. An increased level of cytosolic cAMP activates PKA holoenzyme, which binds AKAP through the dimerization domain of the PKA-R subunit. cAMP also activates EPAC and CNGCs. cAMP binding to PKA-R promotes the dissociation of PKA-C subunits that translocate to the cell nucleus to induce the phosphorylation of transcription factors, such as CREB, modifying the gene expression profile of the cell. PDE hydrolyzes cAMP, thus restoring intracellular cAMP to basal levels. Right panel: In trypanosomatids, environmental cues (osmotic stress, pH, hydrophobic interactions, nutrient deprivation) produce membrane alterations that activate receptor-type ACs through the dimerization of their catalytic domain. Trypanosome AC exhibits a single transmembrane domain and catalyzes the synthesis of cAMP from ATP. In trypanosomatids, the PKA regulatory subunit is not activated by cAMP. CARPs have been proposed as cAMP effectors in this PKA-independent signaling pathway but so far, except for CARP3, their function remains unknown. CARP3 is a multiadenylate cyclase modulator in trypanosomatids that binds ACs through their C-terminal (cytosolic) region. No GPCRs, CNGCs, or EPAC have been identified in the genomes of trypanosomatids. Other putative cAMP effectors have been proposed in T. cruzi (FLAM6 and CC2CP). AKAP, A-kinase anchoring protein; CARP, cAMP response protein; CNGC, cyclic nucleotide-gated ion channel; CRE, cAMP-response elements; CREB, cAMP response element-binding protein; EPAC, exchange protein directly activated by cAMP; Gα, G protein alpha subunit; Gβ/Gγ, G protein beta and gamma subunits; GPCR, G-protein-coupled receptor; PDE, phosphodiesterase; PKA, protein kinase A; PKA-R, PKA regulatory subunit; PKA-C, PKA catalytic subunit. This figure was created using BioRender
